Reaction: NADH (MNXM10) + 2 H(+) (MNXM1) + butanoate (MNXM458) = 2-methylpropanal (MNXM5189) + NAD(+) (MNXM8) + H2O (WATER)
Mass and charge balanced.
Compounds:
- NADH (MNXM10; chebi:57945), C21H27N7O14P2, charge -2, SMILES NC(=O)C1=CN([C@@H]2O[C@H](COP(=O)([O-])OP(=O)([O-])OC[C@H]3O[C@@H](N4C=NC5=C4N=CN=C5N)[C@H](O)[C@@H]3O)[C@@H](O)[C@H]2O)C=CC1
- H(+) (MNXM1; mnx:PROTON), H, charge 1, SMILES [H+]
- butanoate (MNXM458; chebi:17968), C4H7O2, charge -1, SMILES CCCC(=O)[O-]
- 2-methylpropanal (MNXM5189; chebi:48943), C4H8O, charge 0, SMILES CC(C)C=O
- NAD(+) (MNXM8; chebi:57540), C21H26N7O14P2, charge -1, SMILES NC(=O)C1=CC=C[N+]([C@@H]2O[C@H](COP(=O)([O-])OP(=O)([O-])OC[C@H]3O[C@@H](N4C=NC5=C4N=CN=C5N)[C@H](O)[C@@H]3O)[C@@H](O)[C@H]2O)=C1
- H2O (WATER; mnx:WATER), H2O, charge 0, SMILES [H]O[H]

The same reaction in each source database:
- ModelSEED: H2O + NAD + isobutanal = NADH + 2 H+ + Butyrate

Names: aldehyde dehydrogenase [NAD(P)+]; ALDEHYDE-DEHYDROGENASE-NADORNOP+-RXN.c.metaexp.BUTYRIC_ACID_CPD-7000_NAD_NADH; ALDH; aldehyde:NAD(P)+ oxidoreductase; aldehyde dehydrogenase [NAD(P)(+)]
EC numbers: 1.2.1.5 (aldehyde dehydrogenase [NAD(P)(+)])
Source identifiers: ModelSEED rxn36393
MetaNetX MNXR181710
